2,3,4,7,8-pentachlorodibenzofuran
Danio rerio, Comparative Toxicogenomics Database, MeSH C038890

2,3,4,7,8-pentachlorodibenzofuran results in increased activity of protein:
- AHR (PMID 24950391)

2,3,4,7,8-pentachlorodibenzofuran results in increased expression of mRNA:
- cyp1a (PMID 11337868)
